Ortholog: pro-apoptotic serine protease NMA111
KEGG ortholog K22686
Symbol: NMA111
EC: 3.4.21.-

[Functional classification]
* KEGG Orthology (KO) > Brite Hierarchies > Protein families: metabolism > Peptidases and inhibitors
* Peptidases and inhibitors > Serine peptidases > Family S1: chymotrypsin family

[Genes in model organisms]
* Saccharomyces cerevisiae (budding yeast): NMA111
* Arabidopsis thaliana (thale cress): DEG7
* Schizosaccharomyces pombe (fission yeast): htr12
* Oryza sativa japonica (Japanese rice): 4330499

[Cross-references]
* COG: COG0265

[References]
* Fahrenkrog B et al. The S. cerevisiae HtrA-like protein Nma111p is a nuclear serine protease that mediates yeast apoptosis. J Cell Sci 117:115-26 (2004) doi:10.1242/jcs.00848
